Automatic matches of the figure's words to Homo sapiens gene names (unchecked): CCL2, MMP9, NFKB1, BAX, ANGPT2, VPS51, BCL2, CDH5

Caption: There are three major possible mechanisms of ALI complicated by AAD. (1) AngII could trigger overexpression of MCP-1 in PMVECs by activating NF-κB signaling pathway. MCP-1 plays a great role in the recruitment of macrophages in lung tissues, and MMP-9 derived from macrophages could induce the degradation of extracellular matrix and vascular basilar membrane; (2) AngII could induce the apoptosis of PMVECs through activating the caspase-3, up-regulating the expression of Bax and down-regulating the expression of Bcl-2; (3) AngII could trigger endothelial barrier injury, which may be related to the dephosphorylation of Y685-VE-cadherin and the endothelial skeletal rearrangement. AngII angiotensin II, MCP-1, monocyte chemoattractant protein-1, PMVECs pulmonary microvascular endothelial cells, MMP-9, matrix metalloproteinase 9
Paper: Preoperative acute lung injury and oxygenation impairment occurred in the patients with acute aortic dissection. Xuemin Zhao, et al. BMC Cardiovasc Disord. 2022;22:129. PMC8958762, F1
Pathway figure: Preoperative acute lung injury and oxygenation impairment occurred in the patients with acute aortic dissection
